Reaction catalysed:
- a (9Z,12Z)-octadecadienoyl-containing glycerolipid + 2 Fe(II)-[cytochrome b5] + O2 + 2 H(+) = a (5Z,9Z,12Z)-octadecatrienoyl-containing glycerolipid + 2 Fe(III)-[cytochrome b5] + 2 H2O
- (9Z,12Z,15Z)-octadecatrienoyl-containing glycerolipid + 2 Fe(II)-[cytochrome b5] + O2 + 2 H(+) = a (5Z,9Z,12Z,15Z)-octadecatetraenoyl-containing glycerolipid + 2 Fe(III)-[cytochrome b5] + 2 H2O
Rhea reactions: (9Z,12Z,15Z)-octadecatrienoyl-containing glycerolipid + 2 Fe(II)-[cytochrome b5] + O2 + 2 H(+) = a (5Z,9Z,12Z,15Z)-octadecatetraenoyl-containing glycerolipid + 2 Fe(III)-[cytochrome b5] + 2 H2O (RHEA:38039); a (9Z,12Z)-octadecadienoyl-containing glycerolipid + 2 Fe(II)-[cytochrome b5] + O2 + 2 H(+) = a (5Z,9Z,12Z)-octadecatrienoyl-containing glycerolipid + 2 Fe(III)-[cytochrome b5] + 2 H2O (RHEA:46236)
Pathways recorded on its proteins:
- Lipid metabolism; polyunsaturated fatty acid biosynthesis (1)

Swiss-Prot proteins (1 in 1 organisms):
- Chlamydomonas reinhardtii (Chlamydomonas smithii): DES (Q2HWK7)

This is EC 1.14.19.12, acyl-lipid omega-(9-4) desaturase.
Other names: acyl-lipid 7-desaturase; acyl-lipid omega-13 desaturase
Class: Oxidoreductases (EC 1.-.-.-) > Acting on paired donors, with incorporation or reduction of molecular oxygen. The oxygen incorporated need not be derived from O2 (EC 1.14.-.-) > With oxidation of a pair of donors resulting in the reduction of molecular oxygen to two molecules of water (EC 1.14.19.-)
Comments:
- The enzyme, characterized from the green alga Chlamydomonas reinhardtii, is a front-end desaturase that introduces a cis double bond in omega(9) unsaturated C18 or C20 fatty acids incorporated into lipids, at a position 4 carbon atoms from the existing omega(9) bond, toward the carboxy end of the fatty acid (at the omega(13) position).
- When acting on 20:2Delta(11,14) and 20:3Delta(11,14,17) substrates it introduces the new double bond between carbons 7 and 8.
- The enzyme contains a cytochrome b5 domain that acts as the direct electron donor for the active site of the desaturase.
